Curated chemical-gene interactions, Comparative Toxicogenomics Database
Organism: organism not stated

The compound results in decreased activity of protein:
- ASIC3 (PMID 22972919)

Compound: APETx2 protein, Anthopleura elegantissima (MeSH C501880)
